MNXR198390: reaction in the MetaNetX namespace

Reaction: UDP + H(+) + (20S)-ginsenoside Rd = UDP-alpha-D-glucose + ginsenoside F2
Mass and charge balanced.
Compounds:
- UDP (MNXM1102128; chebi:58223), C9H11N2O12P2, charge -3, SMILES O=C1C=CN([C@@H]2O[C@H](COP(=O)([O-])OP(=O)([O-])[O-])[C@@H](O)[C@H]2O)C(=O)N1
- H(+) (MNXM1; mnx:PROTON), H, charge 1, SMILES [H+]
- (20S)-ginsenoside Rd (MNXM726320; chebi:67988), C48H82O18, charge 0, SMILES CC(C)=CCC[C@](C)(O[C@@H]1O[C@H](CO)[C@@H](O)[C@H](O)[C@H]1O)[C@H]1CC[C@]2(C)[C@@H]1[C@H](O)C[C@@H]1[C@@]3(C)CC[C@H](O[C@@H]4O[C@H](CO)[C@@H](O)[C@H](O)[C@H]4O[C@@H]4O[C@H](CO)[C@@H](O)[C@H](O)[C@H]4O)C(C)(C)[C@@H]3CC[C@]12C
- UDP-alpha-D-glucose (MNXM1364019; chebi:58885), C15H22N2O17P2, charge -2, SMILES O=C1C=CN([C@@H]2O[C@H](COP(=O)([O-])OP(=O)([O-])O[C@H]3O[C@H](CO)[C@@H](O)[C@H](O)[C@H]3O)[C@@H](O)[C@H]2O)C(=O)N1
- ginsenoside F2 (MNXM1371025; seedM:cpd23237), C42H72O13, charge 0, SMILES CC(C)=CCCC(C)(O[C@@H]1O[C@H](CO)[C@@H](O)[C@H](O)[C@H]1O)[C@H]1CC[C@]2(C)[C@@H]1[C@H](O)C[C@H]1[C@@]3(C)CC[C@H](O[C@@H]4O[C@H](CO)[C@@H](O)[C@H](O)[C@H]4O)C(C)(C)[C@@H]3CC[C@]12C
EC numbers: 2.4.1.du

The same reaction in each source database:
- ModelSEED rxn44067: UDP-glucose + ginsenoside F2 = UDP + ginsenoside Rd
